ZNF274
Organism: Homo sapiens
Identifier: Q96GC6
Protein name: Neurotrophin receptor-interacting factor homolog

Regulation collected from pathway and interaction resources:
1. NGFR (Tumor necrosis factor receptor superfamily member 16) inhibits ZNF274 [HPRD, KEGG, Wang; PMID 10545116]
2. Signalling regulators without a cited paper, each inhibits ZNF274: ADAM17, APH1A, APH1B, NCSTN, PSEN1, PSENEN [Wang]
3. TRIM28 (Transcription intermediary factor 1-beta) induces transcription of ZNF274 [TRRUST; PMID 21170338]
4. Binding partners, no direction known: TRAF6 [KEGG, Wang]

Intercellular roles and location: intracellular